microRNA: hsa-miR-4698
Species: Homo sapiens
Database: miRTarBase
Content: experimentally tested microRNA to target interactions; genes are those of the organism named

Weak evidence from HITS-CLIP, PMID 19536157 (9):
- CD209 (CD209 molecule)
- CYBRD1 (cytochrome b reductase 1)
- LMBR1 (limb development membrane protein 1)
- RAPGEF6 (Rap guanine nucleotide exchange factor 6)
- SCOC (short coiled-coil protein)
- SMU1 (SMU1 DNA replication regulator and spliceosomal factor)
- TTC39C (tetratricopeptide repeat domain 39C)
- VIL1 (villin 1)
- ZNF518B (zinc finger protein 518B)

Weak evidence from HITS-CLIP, PMID 21572407 (1):
GLRX2

Weak evidence from HITS-CLIP, PMID 23313552 (19):
- CARD8 (caspase recruitment domain family member 8)
- CENPL (centromere protein L)
- DNAJC28 (DnaJ heat shock protein family (Hsp40) member C28)
- E2F2 (E2F transcription factor 2)
- GPR137C (G protein-coupled receptor 137C)
- HAS2 (hyaluronan synthase 2)
- KIAA1549 (KIAA1549)
- LSM3 (LSM3 homolog, U6 small nuclear RNA and mRNA degradation associated)
- MRPL37 (mitochondrial ribosomal protein L37)
- MYO1B (myosin IB)
- NECAB1 (N-terminal EF-hand calcium binding protein 1)
- PAK2 (p21 (RAC1) activated kinase 2)
- PLAA (phospholipase A2 activating protein)
- SOD2 (superoxide dismutase 2)
- SPEM1 (spermatid maturation 1)
- STK38 (serine/threonine kinase 38)
- TBC1D15 (TBC1 domain family member 15)
- TES (testin LIM domain protein)
- WDR83OS (WD repeat domain 83 opposite strand)

Weak evidence from HITS-CLIP, PMID 23706177 (1):
VMP1

Weak evidence from HITS-CLIP, PMID 23824327 (36):
CHST6, PAK3, TCF7L2, TIGAR, TMEM59, POLR1A, AP5M1, SNX24, GNE, EXOC5, SPOP, FEM1B, TRAPPC4, OTUD7B, KCNJ6, CPT1B, XKR4, ZNF426, HAPSTR1, IFNB1, C21orf91, MOSMO, TARDBP, EHD4, PDE1A,
CCDC71L, YIPF6, GALM, HEPHL1, GXYLT1, DIS3, ZC3H13, SLC19A3, PCLAF, POFUT4, KDSR

Weak evidence from HITS-CLIP, PMID 27418678 (3):
EIF2AK2 HSD17B12 TRIP10

Weak evidence from PAR-CLIP, HITS-CLIP, PMID 21572407 (1):
BCL2L11

Weak evidence from PAR-CLIP, PMID 20371350 (18):
- AAK1 (AP2 associated kinase 1)
- ACTB (actin beta)
- ALKBH5 (alkB homolog 5, RNA demethylase)
- CELF1 (CUGBP Elav-like family member 1)
- DLGAP3 (DLG associated protein 3)
- DNAJC10 (DnaJ heat shock protein family (Hsp40) member C10)
- HNRNPF (heterogeneous nuclear ribonucleoprotein F)
- KRAS (KRas proto-oncogene, GTPase)
- MOCS2 (molybdenum cofactor synthesis 2)
- PEG10 (paternally expressed 10)
- RAMAC (RNA guanine-7 methyltransferase activating subunit)
- SETD5 (SET domain containing 5)
- TNFRSF21 (TNF receptor superfamily member 21)
- U2AF2 (U2 small nuclear RNA auxiliary factor 2)
- VIM (vimentin)
- ZMYND11 (zinc finger MYND-type containing 11)
- ZNF107 (zinc finger protein 107)
- ZNF181 (zinc finger protein 181)

Weak evidence from PAR-CLIP, PMID 21572407 (32):
- BBS5 (Bardet-Biedl syndrome 5)
- RORA (RAR related orphan receptor A)
- EVI5L (ecotropic viral integration site 5 like)
- ELAVL2 (ELAV like RNA binding protein 2)
- ELMOD2 (ELMO domain containing 2)
- FAR2 (fatty acyl-CoA reductase 2)
- GATA6 (GATA binding protein 6)
- LIN7C (lin-7 cell polarity scaffold C)
- CD46 (CD46 molecule)
- ZXDA (zinc finger X-linked duplicated A)
- DCTN6 (dynactin subunit 6)
- GOSR1 (golgi SNAP receptor complex member 1)
- LAPTM4A (lysosomal protein transmembrane 4 alpha)
- BDP1 (BDP1 general transcription factor IIIB subunit)
- AGO3 (argonaute RISC catalytic component 3)
- KPNA5 (karyopherin subunit alpha 5)
- ERO1A (endoplasmic reticulum oxidoreductase 1 alpha)
- ACTA1 (actin alpha 1, skeletal muscle)
- SPRED3 (sprouty related EVH1 domain containing 3)
- CFAP97D1 (CFAP97 domain containing 1)
- E2F8 (E2F transcription factor 8)
- PTPDC1 (protein tyrosine phosphatase domain containing 1)
- ASB16 (ankyrin repeat and SOCS box containing 16)
- TSPAN12 (tetraspanin 12)
- FBXO28 (F-box protein 28)
- CEP55 (centrosomal protein 55)
- APP (amyloid beta precursor protein)
- TENT2 (terminal nucleotidyltransferase 2)
- LMNB2 (lamin B2)
- CLSPN (claspin)
- IRF2BP2 (interferon regulatory factor 2 binding protein 2)
- ARL8A (ARF like GTPase 8A)

Weak evidence from PAR-CLIP, PMID 22012620 (20):
ACVR1C, ALAD, ANKRD50, DSN1, EDIL3, EPHX4, ERBB3, FRK, H2BC5, H3C6, MRPS10, NUDT21, OLR1, POU5F1B, RPS27, SEC22C, SGCD, SOX11, TMEM119, TOGARAM2

Weak evidence from PAR-CLIP, PMID 22100165 (11):
GABRB2 TMX1 TAB2 RFX3 TACR3 AVPR1A JAG1 TLR4 TENM1 TENM4 NUDT12

Weak evidence from PAR-CLIP, PMID 22291592 (6):
- ARHGAP15 (Rho GTPase activating protein 15)
- BTG3 (BTG anti-proliferation factor 3)
- EXOC8 (exocyst complex component 8)
- KLHL11 (kelch like family member 11)
- PDIK1L (PDLIM1 interacting kinase 1 like)
- POLR1F (RNA polymerase I subunit F)

Weak evidence from PAR-CLIP, PMID 23446348 (21):
MOB1B, EIF1AX, SAV1, PITX3, CEP350, FYRD1, GGA2, EIF5, ZNF708, RPS4X, PRDX3, DEPDC1, FGD6, ASH2L, TTLL12, MED12L, PRKAA1, CCDC30, CTDSPL, CHMP2B, DCTN4

Weak evidence from PAR-CLIP, PMID 23592263 (17):
ATG9A BTF3L4 BTG2 CALCR CHML FBXW7 KIAA1614 MMS22L MYLIP PATL1 POFUT3 QRSL1 SECISBP2L SLC48A1 SPATA2 WNT7B ZKSCAN8

Weak evidence from PAR-CLIP, PMID 24398324 (8):
ANKRD11, ZMAT3, NBPF11, HNRNPC, SYPL1, G3BP2, CREBZF, PPP1R15B

Weak evidence from PAR-CLIP, PMID 26701625 (5):
- ARPP19 (cAMP regulated phosphoprotein 19)
- CCSER2 (coiled-coil serine rich protein 2)
- RBM23 (RNA binding motif protein 23)
- RGP1 (RGP1 partner of RAB6A GEF complex)
- ZNF319 (zinc finger protein 319)

Weak evidence from PAR-CLIP, PMID 27292025 (8):
- LNPK (lunapark, ER junction formation factor)
- MACC1 (MET transcriptional regulator MACC1)
- MRPL50 (mitochondrial ribosomal protein L50)
- PLA2G12A (phospholipase A2 group XIIA)
- PTPN4 (protein tyrosine phosphatase non-receptor type 4)
- RPL23A (ribosomal protein L23a)
- ZMYM4 (zinc finger MYM-type containing 4)
- ZNF669 (zinc finger protein 669)
